Organism: Homo sapiens
Category: Metabolite Pathway / Drug Action

Compounds and other labels in the diagram:
Zolpidem

Pathway: Zolpidem Drug Metabolism Action Pathway (SMP0142882, PW144550)